MNXR172565: reaction in the MetaNetX namespace

Reaction: citronellal + H(+) + NADPH = (R)-(+)-citronellol + NADP(+)
Mass and charge balanced.
EC numbers: 1.1.1

The same reaction in each source database:
- SABIO-RK 14734: H+ + NADPH + Citronellal = NADP+ + Citronellol
